Reaction: 7alpha-Hydroxytestosterone + Acceptor <=> 7alpha-Hydroxyandrost-4-ene-3,17-dione + Reduced acceptor
KEGG reaction R04760

Equation:
7alpha-Hydroxytestosterone + Acceptor <=> 7alpha-Hydroxyandrost-4-ene-3,17-dione + Reduced acceptor

Compounds:
- Acceptor (C00028)
- Reduced acceptor (C00030)
- 7alpha-Hydroxytestosterone (C05291, C19H28O3)
- 7alpha-Hydroxyandrost-4-ene-3,17-dione (C05296, C19H26O3)

Substrate-product pairs:
- 7alpha-Hydroxytestosterone / 7alpha-Hydroxyandrost-4-ene-3,17-dione (RC00127)

Pathways:
- Steroid hormone biosynthesis (map00140)
